Caption: Schematic model for the regulation of parthenocarpic fruit formation by the components of hormonal signaling pathways. Parthenocarpy is induced by the action of several components involved in the signaling pathway of various hormones, especially ethylene, auxin, gibberellin and cytokinin. SlTPR1 and SlTIR1 could act as positive regulators of fruit set initiation, while AUCSIA, SlARF7, SlIAA9, SlDELLA and SlCHS could act as negative regulators of fruit set initiation. Three pat mutations, pat, pat2 and pat3/pat4, may be associated with GA synthesis or signaling. AUCSIA: auxin cum silencing action, SlARF7: Solanum lycopersicum auxin response factor 7, SlCHS: Solanum lycopersicum chalcone synthase, SlDELLA: Solanum lycopersicum DELLA, SlTIR1: Solanum lycopersicum transport inhibitor response protein 1, SlTPR1: Solanum lycopersicum tetratricopeptide repeat protein 1.
Paper: Genes that influence yield in tomato. Tohru Ariizumi, et al. Breed Sci. 2013 Mar;63(1):3-13. PMC3621442, F2
Pathway figure: Schematic model for the regulation of parthenocarpic fruit formation by the components of hormonal signaling pathways
